Pathway figure: Lactate in the tumour microenvironment: From immune modulation to therapy
Paper: Lactate in the tumour microenvironment: From immune modulation to therapy. Zi-Hao Wang, et al. EBioMedicine. 2021 Nov;73:103627. PMC8524104, F1
Candidate Homo sapiens genes, from OCR of the figure and alias matching: MTOR, LDHB, LDHA, GAPDH
Candidate Mus musculus genes, from OCR of the figure and alias matching: Hif1a, Mtor, Ldhb, Ldha, Gapdh, H1

Caption: Lactate from aerobic glycolysis and glutaminolysis in cancer cells. Aerobic glycolysis in cancer cells is efficient because of the cytoplasmic regeneration of NAD+ from NADH by LDHA without participating in mitochondrial electron transport chain. Without this process, deficiency of NAD+ pool limits glycolysis of cancer cells, then decreasing the rate of glycolysis at the GAPDH-mediated step. The continuous activation of HIF-1α, c-Myc, and the mTOR pathway induces aberrant expression of multiple glycolytic enzymes, thus facilitating aerobic glycolysis in cancer cells. ASCT2, alanine/serine/cysteine transporter 2; GLUT1, glucose transporter 1; GAPDH, glyceraldehyde-3-phosphate dehydrogenase; HIF-1α, hypoxia-inducible factor 1α; PFK-1, phosphofructokinase-1; MCT4, monocarboxylate transporter 4; mTOR, mechanistic target of rapamycin; LDHA, lactate dehydrogenase A. This figure is created by Pei Zhang, Zi-Hao Wang, and Qiong Zhou. All authors confirm originality of it and retain copyright to it.
